# BAK1-MIK2 immune receptor complex
Organism: Arabidopsis thaliana
Complex Portal accession: CPX-26786

Recognizes the conserved signature motif of the Brassicales-specific serine-rich endogenous peptides (SCOOPs) and signals through the activation of receptor-like cytosolic kinases BIK1 (O48814) and PBL1 (Q8H186) to elicit various immune responses including growth inhibition, reactive oxygen species production and calcium influx.

Gene Ontology: regulation of reactive oxygen species metabolic process (GO:2000377); peptide receptor activity (GO:0001653); serine/threonine protein kinase complex (GO:1902554)

Components:
MIK2 (MDIS1-interacting receptor like kinase 2, UniProt Q8VZG8)
BAK1 (BRASSINOSTEROID INSENSITIVE 1-associated receptor kinase 1, UniProt Q94F62)

EC: 2.7.11.1
Rhea reactions: RHEA:17989, RHEA:46608
Evidence: biological system reconstruction evidence based on inference from background scientific knowledge used in manual assertion (ECO:0005547)
References: PMID 41977688, PMID 42283738, PMID 39511418, PMID 34535661